tiadenol
Mesocricetus auratus, Comparative Toxicogenomics Database, MeSH C004568

Tiadenol results in increased expression of protein:
- CAT (PMID 2334865)
